MNXR118474: reaction in the MetaNetX namespace

Reaction: H(+) + 8-oxo-dAMP + phosphate = 8-oxo-dADP + H2O
Mass and charge balanced.
EC numbers: 3.6.1

The same reaction in each source database:
- MetaCyc RXN-14005: 8-oxo-dADP + H2O => 8-oxo-dAMP + phosphate + H+
- Rhea 35219: 8-oxo-dADP + H2O = 8-oxo-dAMP + phosphate + H(+)
